MNXR179586: RXN66-17-(NADP)

Reaction: NADP(+) + 4alpha-carboxy-4beta-methyl-5alpha-cholest-8-en-3beta-ol + H2O = 4alpha-hydroxyformyl-4beta-methyl-5alpha-cholest-8-en-3beta-ol + O2 + NADPH
Mass and charge balanced.
Compounds:
- NADP(+) (MNXM5; chebi:58349), C21H25N7O17P3, charge -3, SMILES NC(=O)C1=CC=C[N+]([C@@H]2O[C@H](COP(=O)([O-])OP(=O)([O-])OC[C@H]3O[C@@H](N4C=NC5=C4N=CN=C5N)[C@H](OP(=O)([O-])[O-])[C@@H]3O)[C@@H](O)[C@H]2O)=C1
- 4alpha-carboxy-4beta-methyl-5alpha-cholest-8-en-3beta-ol (MNXM726067; chebi:87047), C29H47O3, charge -1, SMILES CC(C)CCC[C@@H](C)[C@H]1CC[C@H]2C3=C(CC[C@]12C)[C@@]1(C)CC[C@H](O)[C@@](C)(C(=O)[O-])[C@@H]1CC3
- H2O (WATER; mnx:WATER), H2O, charge 0, SMILES [H]O[H]
- 4alpha-hydroxyformyl-4beta-methyl-5alpha-cholest-8-en-3beta-ol (MNXM726079; chebi:87046), C29H48O2, charge 0, SMILES CC(C)CCC[C@@H](C)[C@H]1CC[C@H]2C3=C(CC[C@]12C)[C@@]1(C)CC[C@H](O)[C@@](C)(C=O)[C@@H]1CC3
- O2 (MNXM735438; chebi:15379), O2, charge 0, SMILES O=O
- NADPH (MNXM738702; chebi:57783), C21H26N7O17P3, charge -4, SMILES NC(=O)C1=CN([C@@H]2O[C@H](COP(=O)([O-])OP(=O)([O-])OC[C@H]3O[C@@H](N4C=NC5=C4N=CN=C5N)[C@H](OP(=O)([O-])[O-])[C@@H]3O)[C@@H](O)[C@H]2O)C=CC1
EC numbers: 1.14.13.72 (Transferred entry: 1.14.18.9)

The same reaction in each source database:
- ModelSEED rxn31022 (RXN66-17-(NADP); reac_1221): NADPH + O2 + 4alpha-formyl-4beta-methyl-5alpha-cholesta-8-en-3beta-ol = H2O + NADP + 4alpha-carboxy-4beta-methyl-5alpha-cholesta-8-en-3beta-ol
- ModelSEED rxn37473 (RXN66-17.c.metaexp.NADP_NADPH; RXN66-17-(NADP)): NADPH + O2 + 4alpha-formyl-4beta-methyl-5alpha-cholesta-8-en-3beta-ol = H2O + NADP + 4alpha-carboxy-4beta-methyl-5alpha-cholesta-8-en-3beta-ol
- ModelSEED rxn37475 (RXN66-17.e.metaexp.NADP_NADPH; RXN66-17-(NADP)): NADPH + O2 + 4alpha-formyl-4beta-methyl-5alpha-cholesta-8-en-3beta-ol = H2O + NADP + 4alpha-carboxy-4beta-methyl-5alpha-cholesta-8-en-3beta-ol
- ModelSEED rxn37477 (RXN66-17.r.metaexp.NADP_NADPH; RXN66-17-(NADP)): NADPH + O2 + 4alpha-formyl-4beta-methyl-5alpha-cholesta-8-en-3beta-ol = H2O + NADP + 4alpha-carboxy-4beta-methyl-5alpha-cholesta-8-en-3beta-ol
